Simplified representation of the Rho/ROCK signaling pathway
Rho Family of Ras-Like GTPases in Early-Branching Animals. Silvestar Beljan, et al. Cells. 2020 Oct;9(10):2279. PMC7600811, F13

Simplified representation of the Rho/ROCK signaling pathway. GEF—guanine nucleotide exchange factor; GAP—GTPase activating protein; Rho—Ras homolog family member (activated if linked to GTP); ROCK—Rho-associated coiled-coil containing protein kinase; CPI-17—protein phosphatase 1 regulatory inhibitor subunit 14A; MYPT1—myosin phosphatase target subunit 1; MLC—myosin light-chain kinase; LIMK—LIM domain kinase; ERM—acronym from ezrin, radixin, moesin proteins; FHOD1—formin homology 2 domain containing 1; PTEN—phosphatase and tensin homolog.

Possible Homo sapiens genes, matched automatically to the figure's text: RHO, PTEN, FHOD1
